Globin (cpd12850) in ModelSEED biochemistry

KEGG C06258

Formed in:
- 3 O2 + FADH2 + Hemoglobin <=> 3 H2O + FAD + CO + Biliverdin + Fe+3 + Globin (rxn06455, EC 1.14.99.3)
- Hemoglobin <=> Heme + Globin (rxn06456)
- Myoglobin <=> Heme + Globin (rxn06828)